Organism: Homo sapiens
Assembly: Heterodimer

Components:
MIF4GD (MIF4G domain-containing protein, UniProt A9UHW6), 1 copy
SLBP (Histone RNA hairpin-binding protein, UniProt Q14493), 1 copy

Evidence: physical interaction evidence used in manual assertion (ECO:0000353); intact:EBI-20719652
References: PMID 23804756, PMID 24617759, PMID 18927579, PMID 29212286

Complex: SLBP-SLIP1 complex
Complex Portal accession: CPX-1313
Also called: SLBP-MIF4GD complex

As part of the histone translation initiation machinery SLBP-SLIP1 complex binds the 3-prime-stem-loop structure of histone mRNA (hmRNA), facilitates its translation initiation and may also be involved in its processing and nuclear export. Remodels the mRNA ribonucleoprotein complexes (RNPs) from nuclear to cytoplasmic specificity. MIF4GD subunit interacts with EIF4G1 (Q04637) and EIF4G2 (P78344), components of eIF4F complex, the cytoplasmic cap-binding complex that binds the 5-prime histone mRNA cap. EIF4G1/2 binding facilitates the circularisation of hmRNA that is required for its translation. Acts exclusively during G1/S transition when histones are in greatest demand. Both, the complex and hmRNA are degraded at the end of S phase when Thr-61 and Thr-62 of SLBP are phosphorylated. Translation of histones during other cell phases cause defects and can be toxic to the cell.

Properties: SLBP is probably bound to the stem-loop structure of histone mRNA (hmRNA) throughout its life cycle (via its RNA-binding domain (RBD), IPR029344). hmRNA binding requires SLBP phosphorylation, specifically on Thr-171, but maybe other sites, too. It is not clear if MIF4GD already binds SLIP1 during pre-mRNA processing or only once the mRNA is exported into the cytoplasm. SLBP binds MIF4GD via its translation activation region. MIF4GD is essential for translation initiation and dissociates from SLBP before mRNA degradation commences. The active complex is probably a dimer as SLBP phosphorylation is incompatible with its dimerisation in the heterotetramer. Inactive, unphosphorylated heterotetamers have been observed but are contrary to the hypothesis of sequential binding of SLBP followed by MIF4GD on hmRNA. Additionally, MIF4GD dimers have been observed and may be required for the mRNA circularisation by binding SLBP and EIF4G1/2 simultaneously via its respective SMB domains.

Gene Ontology: cytoplasm (GO:0005737); cap-dependent translational initiation (GO:0002191); histone pre-mRNA stem-loop binding (GO:0071207); histone mRNA stem-loop binding complex (GO:0062073)